LPS-assembly lipoprotein LptE (gene LPTE, UniProt Q5PM87, HMDBP13827)

Organism: Salmonella enterica subsp. enterica serovar Paratyphi A str. ATCC 9150
Specific function: Together with LptD, is involved in the assembly of lipopolysaccharide (LPS) at the surface of the outer membrane. Required for the proper assembly of LptD. Binds LPS and may serve as the LPS recognition site at the outer membrane.
Domains: LptE (PF04390)

Associated metabolites:
Lipopolysaccharide

Gene Ontology:
Biological process: Gram-negative-bacterium-type cell outer membrane assembly
Cellular component: cell outer membrane

References:
PMID 15531882